Ortholog: xylogalacturonan beta-1,3-xylosyltransferase
KEGG ortholog K18789
Symbol: XGD1
EC: 2.4.2.41

[Functional classification]
  KEGG Orthology (KO) > Brite Hierarchies > Protein families: metabolism > Glycosyltransferases
  Enzymes > 2. Transferases > 2.4  Glycosyltransferases > 2.4.2  Pentosyltransferases > 2.4.2.41  xylogalacturonan beta-1,3-xylosyltransferase
  Glycosyltransferases > Polysaccharide > Structural polysaccharide

[Genes in model organisms]
  Arabidopsis thaliana (thale cress): AT3G42180, AT5G11130, XGD1

[Cross-references]
  CAZy: GT47

[References]
  Jensen JK et al. Identification of a xylogalacturonan xylosyltransferase involved in pectin biosynthesis in Arabidopsis. Plant Cell 20:1289-302 (2008) PMID:18460606
